Curated chemical-gene interactions, Comparative Toxicogenomics Database (part 2 of 9)
Organism: Rattus norvegicus

- [the compound co-treated with perfluorooctanoic acid] results in decreased expression of ATP13A5 mRNA (PMID 35163327)
- [the compound co-treated with perfluorooctanoic acid] results in decreased expression of ATP1B2 mRNA (PMID 35163327)
- [the compound co-treated with perfluorooctanoic acid] results in decreased expression of ATP1B4 mRNA (PMID 35163327)
- [the compound co-treated with perfluorooctanoic acid] results in decreased expression of ATP2B2 mRNA (PMID 35163327)
- [the compound co-treated with perfluorooctanoic acid] results in decreased expression of ATP2B3 mRNA (PMID 35163327)
- [the compound co-treated with perfluorooctanoic acid] results in decreased expression of ATP5F1E mRNA (PMID 35163327)
- [the compound co-treated with perfluorooctanoic acid] results in decreased expression of ATP5MC1 mRNA (PMID 35163327)
- [the compound co-treated with perfluorooctanoic acid] results in decreased expression of ATP5MG mRNA (PMID 35163327)
- [the compound co-treated with perfluorooctanoic acid] results in increased expression of ATP5MG mRNA (PMID 35163327)
- [the compound co-treated with perfluorooctanoic acid] results in decreased expression of ATP6V1B1 mRNA (PMID 35163327)
- [the compound co-treated with perfluorooctanoic acid] results in decreased expression of AUTS2 mRNA (PMID 35163327)
- [the compound co-treated with perfluorooctanoic acid] results in increased expression of AVPR1A mRNA (PMID 35163327)
- [the compound co-treated with perfluorooctanoic acid] results in increased expression of AZIN2 mRNA (PMID 35163327)
- [the compound co-treated with perfluorooctanoic acid] results in decreased expression of B4GALNT4 mRNA (PMID 35163327)
- [the compound co-treated with perfluorooctanoic acid] results in decreased expression of B4GALT1 mRNA (PMID 35163327)
- [the compound co-treated with perfluorooctanoic acid] results in increased expression of B4GAT1 mRNA (PMID 35163327)
- [the compound co-treated with perfluorooctanoic acid] results in decreased expression of BAIAP2L1 mRNA (PMID 35163327)
- [the compound co-treated with perfluorooctanoic acid] results in increased expression of BASP1 mRNA (PMID 35163327)
- [the compound co-treated with perfluorooctanoic acid] results in decreased expression of BATF mRNA (PMID 35163327)
- [the compound co-treated with perfluorooctanoic acid] results in increased expression of BATF mRNA (PMID 35163327)
- [the compound co-treated with perfluorooctanoic acid] results in increased expression of BCL9L mRNA (PMID 35163327)
- [the compound co-treated with perfluorooctanoic acid] results in decreased expression of BCO2 mRNA (PMID 35163327)
- [the compound co-treated with perfluorooctanoic acid] results in decreased expression of BEGAIN mRNA (PMID 35163327)
- [the compound co-treated with perfluorooctanoic acid] results in decreased expression of BEND5 mRNA (PMID 35163327)
- [the compound co-treated with perfluorooctanoic acid] results in decreased expression of BET1 mRNA (PMID 35163327)
- [the compound co-treated with perfluorooctanoic acid] results in decreased expression of BEX3 mRNA (PMID 35163327)
- [the compound co-treated with perfluorooctanoic acid] results in increased expression of BHLHE41 mRNA (PMID 35163327)
- [the compound co-treated with perfluorooctanoic acid] results in decreased expression of BICDL1 mRNA (PMID 35163327)
- [the compound co-treated with perfluorooctanoic acid] results in increased expression of BICDL1 mRNA (PMID 35163327)
- [the compound co-treated with perfluorooctanoic acid] results in decreased expression of BID mRNA (PMID 35163327)
- [the compound co-treated with perfluorooctanoic acid] results in decreased expression of BIN1 mRNA (PMID 35163327)
- [the compound co-treated with perfluorooctanoic acid] results in increased expression of BLVRA mRNA (PMID 35163327)
- [the compound co-treated with perfluorooctanoic acid] results in increased expression of BLVRB mRNA (PMID 35163327)
- [the compound co-treated with perfluorooctanoic acid] results in increased expression of BMP4 mRNA (PMID 35163327)
- [the compound co-treated with perfluorooctanoic acid] results in increased expression of BMP5 mRNA (PMID 35163327)
- [the compound co-treated with perfluorooctanoic acid] results in increased expression of BMP6 mRNA (PMID 35163327)
- [the compound co-treated with perfluorooctanoic acid] results in increased expression of BNIP3 mRNA (PMID 35163327)
- [the compound co-treated with perfluorooctanoic acid] results in decreased expression of BOC mRNA (PMID 35163327)
- [the compound co-treated with perfluorooctanoic acid] results in increased expression of BPHL mRNA (PMID 35163327)
- [the compound co-treated with perfluorooctanoic acid] results in decreased expression of BRICD5 mRNA (PMID 35163327)
- [the compound co-treated with perfluorooctanoic acid] results in increased expression of BRINP2 mRNA (PMID 35163327)
- [the compound co-treated with perfluorooctanoic acid] results in increased expression of BST1 mRNA (PMID 35163327)
- [the compound co-treated with perfluorooctanoic acid] results in decreased expression of BST2 mRNA (PMID 35163327)
- [the compound co-treated with perfluorooctanoic acid] results in increased expression of BTBD11 mRNA (PMID 35163327)
- [the compound co-treated with perfluorooctanoic acid] results in increased expression of BTNL8 mRNA (PMID 35163327)
- [the compound co-treated with perfluorooctanoic acid] results in decreased expression of BUB1 mRNA (PMID 35163327)
- [the compound co-treated with perfluorooctanoic acid] results in increased expression of C1QTNF1 mRNA (PMID 35163327)
- [the compound co-treated with perfluorooctanoic acid] results in increased expression of C1QTNF2 mRNA (PMID 35163327)
- [the compound co-treated with perfluorooctanoic acid] results in decreased expression of C1QTNF3 mRNA (PMID 35163327)
- [the compound co-treated with perfluorooctanoic acid] results in increased expression of C1QTNF6 mRNA (PMID 35163327)
- [the compound co-treated with perfluorooctanoic acid] results in increased expression of C2 mRNA (PMID 35163327)
- [the compound co-treated with perfluorooctanoic acid] results in increased expression of C3 mRNA (PMID 35163327)
- [the compound co-treated with perfluorooctanoic acid] results in increased expression of C4A mRNA (PMID 35163327)
- [the compound co-treated with perfluorooctanoic acid] results in increased expression of C4B mRNA (PMID 35163327)
- [the compound co-treated with perfluorooctanoic acid] results in increased expression of C6 mRNA (PMID 35163327)
- [the compound co-treated with perfluorooctanoic acid] results in decreased expression of C8H11ORF65 mRNA (PMID 35163327)
- [the compound co-treated with perfluorooctanoic acid] results in decreased expression of C8H11ORF87 mRNA (PMID 35163327)
- [the compound co-treated with perfluorooctanoic acid] results in decreased expression of C8H3ORF18 mRNA (PMID 35163327)
- [the compound co-treated with perfluorooctanoic acid] results in decreased expression of CABCOCO1 mRNA (PMID 35163327)
- [the compound co-treated with perfluorooctanoic acid] results in increased expression of CABCOCO1 mRNA (PMID 35163327)
- [the compound co-treated with perfluorooctanoic acid] results in decreased expression of CACNA1D mRNA (PMID 35163327)
- [the compound co-treated with perfluorooctanoic acid] results in decreased expression of CACNA1E mRNA (PMID 35163327)
- [the compound co-treated with perfluorooctanoic acid] results in decreased expression of CACNA1S mRNA (PMID 35163327)
- [the compound co-treated with perfluorooctanoic acid] results in decreased expression of CACNA2D1 mRNA (PMID 35163327)
- [the compound co-treated with perfluorooctanoic acid] results in decreased expression of CACNB1 mRNA (PMID 35163327)
- [the compound co-treated with perfluorooctanoic acid] results in decreased expression of CACNG1 mRNA (PMID 35163327)
- [the compound co-treated with perfluorooctanoic acid] results in decreased expression of CACNG6 mRNA (PMID 35163327)
- [the compound co-treated with perfluorooctanoic acid] results in increased expression of CADM3 mRNA (PMID 35163327)
- [the compound co-treated with perfluorooctanoic acid] results in increased expression of CADM4 mRNA (PMID 35163327)
- [the compound co-treated with perfluorooctanoic acid] results in decreased expression of CADPS mRNA (PMID 35163327)
- [the compound co-treated with perfluorooctanoic acid] results in decreased expression of CALHM4 mRNA (PMID 35163327)
- [the compound co-treated with perfluorooctanoic acid] results in increased expression of CALML4 mRNA (PMID 35163327)
- [the compound co-treated with perfluorooctanoic acid] results in decreased expression of CAMK2A mRNA (PMID 35163327)
- [the compound co-treated with perfluorooctanoic acid] results in decreased expression of CAMK2B mRNA (PMID 35163327)
- [the compound co-treated with perfluorooctanoic acid] affects the expression of CAMK4 mRNA (PMID 35163327)
- [the compound co-treated with perfluorooctanoic acid] affects the expression of CAMKK1 mRNA (PMID 35163327)
- [the compound co-treated with perfluorooctanoic acid] results in decreased expression of CAND2 mRNA (PMID 35163327)
- [the compound co-treated with perfluorooctanoic acid] results in decreased expression of CAP2 mRNA (PMID 35163327)
- [the compound co-treated with perfluorooctanoic acid] results in decreased expression of CAPN3 mRNA (PMID 35163327)
- [the compound co-treated with perfluorooctanoic acid] results in decreased expression of CAPN6 mRNA (PMID 35163327)
- [the compound co-treated with perfluorooctanoic acid] results in decreased expression of CAPN8 mRNA (PMID 35163327)
- [the compound co-treated with perfluorooctanoic acid] results in decreased expression of CAPSL mRNA (PMID 35163327)
- [the compound co-treated with perfluorooctanoic acid] results in decreased expression of CAR11 mRNA (PMID 35163327)
- [the compound co-treated with perfluorooctanoic acid] results in decreased expression of CAR14 mRNA (PMID 35163327)
- [the compound co-treated with perfluorooctanoic acid] results in increased expression of CAR5B mRNA (PMID 35163327)
- [the compound co-treated with perfluorooctanoic acid] affects the expression of CAR8 mRNA (PMID 35163327)
- [the compound co-treated with perfluorooctanoic acid] results in decreased expression of CARNMT1 mRNA (PMID 35163327)
- [the compound co-treated with perfluorooctanoic acid] results in decreased expression of CARNS1 mRNA (PMID 35163327)
- [the compound co-treated with perfluorooctanoic acid] results in decreased expression of CASC4 mRNA (PMID 35163327)
- [the compound co-treated with perfluorooctanoic acid] results in decreased expression of CASP14 mRNA (PMID 35163327)
- [the compound co-treated with perfluorooctanoic acid] results in decreased expression of CASP6 mRNA (PMID 35163327)
- [the compound co-treated with perfluorooctanoic acid] results in decreased expression of CASQ1 mRNA (PMID 35163327)
- [the compound co-treated with perfluorooctanoic acid] results in decreased expression of CASZ1 mRNA (PMID 35163327)
- [the compound co-treated with perfluorooctanoic acid] results in decreased expression of CATSPERZ mRNA (PMID 35163327)
- [the compound co-treated with perfluorooctanoic acid] results in increased expression of CAV1 mRNA (PMID 35163327)
- [the compound co-treated with perfluorooctanoic acid] results in increased expression of CAV2 mRNA (PMID 35163327)
- [the compound co-treated with perfluorooctanoic acid] results in decreased expression of CAV3 mRNA (PMID 35163327)
- [the compound co-treated with perfluorooctanoic acid] results in increased expression of CAVIN1 mRNA (PMID 35163327)
- [the compound co-treated with perfluorooctanoic acid] results in increased expression of CAVIN3 mRNA (PMID 35163327)
- [the compound co-treated with perfluorooctanoic acid] results in decreased expression of CAVIN4 mRNA (PMID 35163327)
- [the compound co-treated with perfluorooctanoic acid] results in decreased expression of CBARP mRNA (PMID 35163327)
- [the compound co-treated with perfluorooctanoic acid] results in increased expression of CBLN1 mRNA (PMID 35163327)
- [the compound co-treated with perfluorooctanoic acid] results in decreased expression of CBLN2 mRNA (PMID 35163327)
- [the compound co-treated with perfluorooctanoic acid] results in increased expression of CBR1 mRNA (PMID 35163327)
- [the compound co-treated with perfluorooctanoic acid] results in increased expression of CBR3 mRNA (PMID 35163327)
- [the compound co-treated with perfluorooctanoic acid] results in decreased expression of CBS mRNA (PMID 35163327)
- [the compound co-treated with perfluorooctanoic acid] results in increased expression of CBX4 mRNA (PMID 35163327)
- [the compound co-treated with perfluorooctanoic acid] results in increased expression of CBY3 mRNA (PMID 35163327)
- [the compound co-treated with perfluorooctanoic acid] results in decreased expression of CCDC106 mRNA (PMID 35163327)
- [the compound co-treated with perfluorooctanoic acid] results in decreased expression of CCDC136 mRNA (PMID 35163327)
- [the compound co-treated with perfluorooctanoic acid] results in increased expression of CCDC152 mRNA (PMID 35163327)
- [the compound co-treated with perfluorooctanoic acid] results in decreased expression of CCDC40 mRNA (PMID 35163327)
- [the compound co-treated with perfluorooctanoic acid] results in decreased expression of CCDC57 mRNA (PMID 35163327)
- [the compound co-treated with perfluorooctanoic acid] results in decreased expression of CCDC65 mRNA (PMID 35163327)
- [the compound co-treated with perfluorooctanoic acid] results in decreased expression of CCDC92 mRNA (PMID 35163327)
- [the compound co-treated with perfluorooctanoic acid] results in increased expression of CCL12 mRNA (PMID 35163327)
- [the compound co-treated with perfluorooctanoic acid] results in increased expression of CCL7 mRNA (PMID 35163327)
- [the compound co-treated with perfluorooctanoic acid] results in decreased expression of CCNB1 mRNA (PMID 35163327)
- [the compound co-treated with perfluorooctanoic acid] results in decreased expression of CCNG1 mRNA (PMID 35163327)
- [the compound co-treated with perfluorooctanoic acid] results in increased expression of CD14 mRNA (PMID 35163327)
- [the compound co-treated with perfluorooctanoic acid] results in decreased expression of CD177 mRNA (PMID 35163327)
- [the compound co-treated with perfluorooctanoic acid] results in increased expression of CD2 mRNA (PMID 35163327)
- [the compound co-treated with perfluorooctanoic acid] results in increased expression of CD248 mRNA (PMID 35163327)
- [the compound co-treated with perfluorooctanoic acid] results in increased expression of CD27 mRNA (PMID 35163327)
- [the compound co-treated with perfluorooctanoic acid] results in increased expression of CD300C2 mRNA (PMID 35163327)
- [the compound co-treated with perfluorooctanoic acid] results in increased expression of CD302 mRNA (PMID 35163327)
- [the compound co-treated with perfluorooctanoic acid] affects the expression of CD320 mRNA (PMID 35163327)
- [the compound co-treated with perfluorooctanoic acid] results in decreased expression of CD34 mRNA (PMID 35163327)
- [the compound co-treated with perfluorooctanoic acid] results in increased expression of CD34 mRNA (PMID 35163327)
- [the compound co-treated with perfluorooctanoic acid] results in increased expression of CD38 mRNA (PMID 35163327)
- [the compound co-treated with perfluorooctanoic acid] results in increased expression of CD3E mRNA (PMID 35163327)
- [the compound co-treated with perfluorooctanoic acid] results in increased expression of CD40 mRNA (PMID 35163327)
- [the compound co-treated with perfluorooctanoic acid] results in increased expression of CD59 mRNA (PMID 35163327)
- [the compound co-treated with perfluorooctanoic acid] results in increased expression of CD84 mRNA (PMID 35163327)
- [the compound co-treated with perfluorooctanoic acid] results in increased expression of CD8A protein (PMID 35163327)
- [the compound co-treated with perfluorooctanoic acid] results in increased expression of CD99 mRNA (PMID 35163327)
- [the compound co-treated with perfluorooctanoic acid] results in decreased expression of CDC42BPG mRNA (PMID 35163327)
- [the compound co-treated with perfluorooctanoic acid] results in increased expression of CDC42EP2 mRNA (PMID 35163327)
- [the compound co-treated with perfluorooctanoic acid] results in decreased expression of CDH11 mRNA (PMID 35163327)
- [the compound co-treated with perfluorooctanoic acid] results in decreased expression of CDH15 mRNA (PMID 35163327)
- [the compound co-treated with perfluorooctanoic acid] results in decreased expression of CDH17 mRNA (PMID 35163327)
- [the compound co-treated with perfluorooctanoic acid] results in decreased expression of CDH24 mRNA (PMID 35163327)
- [the compound co-treated with perfluorooctanoic acid] results in increased expression of CDH7 mRNA (PMID 35163327)
- [the compound co-treated with perfluorooctanoic acid] results in increased expression of CDH9 mRNA (PMID 35163327)
- [the compound co-treated with perfluorooctanoic acid] results in decreased expression of CDKL5 mRNA (PMID 35163327)
- [the compound co-treated with perfluorooctanoic acid] results in decreased expression of CDKN1A mRNA (PMID 35163327)
- [the compound co-treated with perfluorooctanoic acid] results in decreased expression of CDKN1C mRNA (PMID 35163327)
- [the compound co-treated with perfluorooctanoic acid] results in increased expression of CDKN2C mRNA (PMID 35163327)
- [the compound co-treated with perfluorooctanoic acid] results in decreased expression of CDNF mRNA (PMID 35163327)
- [the compound co-treated with perfluorooctanoic acid] results in increased expression of CDON mRNA (PMID 35163327)
- [the compound co-treated with perfluorooctanoic acid] results in increased expression of CDR2 mRNA (PMID 35163327)
- [the compound co-treated with perfluorooctanoic acid] results in decreased expression of CEACAM18 mRNA (PMID 35163327)
- [the compound co-treated with perfluorooctanoic acid] results in increased expression of CEBPA mRNA (PMID 35163327)
- [the compound co-treated with perfluorooctanoic acid] results in decreased expression of CEBPD mRNA (PMID 35163327)
- [the compound co-treated with perfluorooctanoic acid] results in decreased expression of CELA3B mRNA (PMID 35163327)
- [the compound co-treated with perfluorooctanoic acid] results in decreased expression of CELF5 mRNA (PMID 35163327)
- [the compound co-treated with perfluorooctanoic acid] results in decreased expression of CELSR2 mRNA (PMID 35163327)
- [the compound co-treated with perfluorooctanoic acid] results in decreased expression of CEMIP mRNA (PMID 35163327)
- [the compound co-treated with perfluorooctanoic acid] results in decreased expression of CEP170B mRNA (PMID 35163327)
- [the compound co-treated with perfluorooctanoic acid] results in decreased expression of CEP43 mRNA (PMID 35163327)
- [the compound co-treated with perfluorooctanoic acid] results in decreased expression of CEP70 mRNA (PMID 35163327)
- [the compound co-treated with perfluorooctanoic acid] results in decreased expression of CEP95 mRNA (PMID 35163327)
- [the compound co-treated with perfluorooctanoic acid] results in increased expression of CERCAM mRNA (PMID 35163327)
- [the compound co-treated with perfluorooctanoic acid] results in decreased expression of CES1A mRNA (PMID 35163327)
- [the compound co-treated with perfluorooctanoic acid] results in increased expression of CES1D mRNA (PMID 35163327)
- [the compound co-treated with perfluorooctanoic acid] results in increased expression of CES2G mRNA (PMID 35163327)
- [the compound co-treated with perfluorooctanoic acid] results in increased expression of CES4A mRNA (PMID 35163327)
- [the compound co-treated with perfluorooctanoic acid] results in increased expression of CETN4 mRNA (PMID 35163327)
- [the compound co-treated with perfluorooctanoic acid] results in increased expression of CFAP100 mRNA (PMID 35163327)
- [the compound co-treated with perfluorooctanoic acid] results in increased expression of CFI mRNA (PMID 35163327)
- [the compound co-treated with perfluorooctanoic acid] results in decreased expression of CFL2 mRNA (PMID 35163327)
- [the compound co-treated with perfluorooctanoic acid] results in increased expression of CGREF1 mRNA (PMID 35163327)
- [the compound co-treated with perfluorooctanoic acid] results in decreased expression of CHD7 mRNA (PMID 35163327)
- [the compound co-treated with perfluorooctanoic acid] results in increased expression of CHI3L1 mRNA (PMID 35163327)
- [the compound co-treated with perfluorooctanoic acid] results in increased expression of CHMP4BL1 mRNA (PMID 35163327)
- [the compound co-treated with perfluorooctanoic acid] results in increased expression of CHPT1 mRNA (PMID 35163327)
- [the compound co-treated with perfluorooctanoic acid] results in decreased expression of CHRAC1 mRNA (PMID 35163327)
- [the compound co-treated with perfluorooctanoic acid] results in increased expression of CHRDL1 mRNA (PMID 35163327)
- [the compound co-treated with perfluorooctanoic acid] results in decreased expression of CHRM4 mRNA (PMID 35163327)
- [the compound co-treated with perfluorooctanoic acid] results in decreased expression of CHRNB1 mRNA (PMID 35163327)
- [the compound co-treated with perfluorooctanoic acid] results in decreased expression of CHST1 mRNA (PMID 35163327)
- [the compound co-treated with perfluorooctanoic acid] results in decreased expression of CHST2 mRNA (PMID 35163327)
- [the compound co-treated with perfluorooctanoic acid] results in increased expression of CHST3 mRNA (PMID 35163327)
- [the compound co-treated with perfluorooctanoic acid] results in increased expression of CIDEA mRNA (PMID 35163327)
- [the compound co-treated with perfluorooctanoic acid] results in increased expression of CIDEC mRNA (PMID 35163327)
- [the compound co-treated with perfluorooctanoic acid] results in decreased expression of CILP mRNA (PMID 35163327)
- [the compound co-treated with perfluorooctanoic acid] results in decreased expression of CISD1 mRNA (PMID 35163327)
- [the compound co-treated with perfluorooctanoic acid] results in decreased expression of CITED1 mRNA (PMID 35163327)
- [the compound co-treated with perfluorooctanoic acid] results in increased expression of CIZ1 mRNA (PMID 35163327)
- [the compound co-treated with perfluorooctanoic acid] results in decreased expression of CKM mRNA (PMID 35163327)
- [the compound co-treated with perfluorooctanoic acid] results in decreased expression of CKMT1 mRNA (PMID 35163327)
- [the compound co-treated with perfluorooctanoic acid] results in decreased expression of CKMT2 mRNA (PMID 35163327)
- [the compound co-treated with perfluorooctanoic acid] results in decreased expression of CLCN1 mRNA (PMID 35163327)
- [the compound co-treated with perfluorooctanoic acid] results in decreased expression of CLDN1 mRNA (PMID 35163327)
- [the compound co-treated with perfluorooctanoic acid] results in increased expression of CLDN22 mRNA (PMID 35163327)
- [the compound co-treated with perfluorooctanoic acid] results in decreased expression of CLDN23 mRNA (PMID 35163327)
- [the compound co-treated with perfluorooctanoic acid] results in increased expression of CLDN24 mRNA (PMID 35163327)
- [the compound co-treated with perfluorooctanoic acid] results in decreased expression of CLDN9 mRNA (PMID 35163327)
- [the compound co-treated with perfluorooctanoic acid] results in decreased expression of CLEC18A mRNA (PMID 35163327)
- [the compound co-treated with perfluorooctanoic acid] results in increased expression of CLEC2L mRNA (PMID 35163327)
- [the compound co-treated with perfluorooctanoic acid] results in increased expression of CLEC3B mRNA (PMID 35163327)
- [the compound co-treated with perfluorooctanoic acid] results in increased expression of CLIC2 mRNA (PMID 35163327)
- [the compound co-treated with perfluorooctanoic acid] results in increased expression of CLIC5 mRNA (PMID 35163327)
- [the compound co-treated with perfluorooctanoic acid] results in increased expression of CMPK2 mRNA (PMID 35163327)
- [the compound co-treated with perfluorooctanoic acid] results in decreased expression of CMTM6 mRNA (PMID 35163327)
- [the compound co-treated with perfluorooctanoic acid] results in decreased expression of CMYA5 mRNA (PMID 35163327)
- [the compound co-treated with perfluorooctanoic acid] results in increased expression of CNDP2 mRNA (PMID 35163327)
- [the compound co-treated with perfluorooctanoic acid] results in decreased expression of CNFN mRNA (PMID 35163327)
- [the compound co-treated with perfluorooctanoic acid] results in increased expression of CNMD mRNA (PMID 35163327)
- [the compound co-treated with perfluorooctanoic acid] results in decreased expression of CNN1 mRNA (PMID 35163327)
- [the compound co-treated with perfluorooctanoic acid] results in increased expression of CNP mRNA (PMID 35163327)
- [the compound co-treated with perfluorooctanoic acid] results in decreased expression of CNR1 mRNA (PMID 35163327)
- [the compound co-treated with perfluorooctanoic acid] affects the expression of CNTF mRNA (PMID 35163327)
- [the compound co-treated with perfluorooctanoic acid] results in increased expression of CNTN2 mRNA (PMID 35163327)
- [the compound co-treated with perfluorooctanoic acid] results in decreased expression of COL11A2 mRNA (PMID 35163327)
- [the compound co-treated with perfluorooctanoic acid] results in decreased expression of COL14A1 mRNA (PMID 35163327)
- [the compound co-treated with perfluorooctanoic acid] results in increased expression of COL15A1 mRNA (PMID 35163327)
- [the compound co-treated with perfluorooctanoic acid] results in decreased expression of COL17A1 mRNA (PMID 35163327)
- [the compound co-treated with perfluorooctanoic acid] results in increased expression of COL17A1 mRNA (PMID 35163327)
- [the compound co-treated with perfluorooctanoic acid] results in increased expression of COL1A1 mRNA (PMID 35163327)
- [the compound co-treated with perfluorooctanoic acid] results in increased expression of COL1A2 mRNA (PMID 35163327)
- [the compound co-treated with perfluorooctanoic acid] results in decreased expression of COL24A1 mRNA (PMID 35163327)
- [the compound co-treated with perfluorooctanoic acid] results in decreased expression of COL27A1 mRNA (PMID 35163327)
- [the compound co-treated with perfluorooctanoic acid] results in increased expression of COL3A1 mRNA (PMID 35163327)
- [the compound co-treated with perfluorooctanoic acid] results in increased expression of COL4A1 mRNA (PMID 35163327)
- [the compound co-treated with perfluorooctanoic acid] results in increased expression of COL4A2 mRNA (PMID 35163327)
- [the compound co-treated with perfluorooctanoic acid] results in increased expression of COL4A4 mRNA (PMID 35163327)
- [the compound co-treated with perfluorooctanoic acid] results in decreased expression of COL4A6 mRNA (PMID 35163327)
- [the compound co-treated with perfluorooctanoic acid] results in increased expression of COL5A1 mRNA (PMID 35163327)

Compound: Zeranol (MeSH D015029)
